Reaction: Acetyl-CoA + 2-Hydroxyamino-6-methyldipyrido(1,2-a-3',2'-d)imidazole <-> Coenzyme A + 2-Acetoxyamino-6-methyldipyrido(1,2-a-3',2'-d)imidazole (SABIO-RK)

Salmonella typhimurium: N-hydroxyarylamine O-acetyltransferase (EC 2.3.1.118), nhoA (Q00267). Source: Involvement of Cys69 residue in the catalytic mechanism of N-hydroxyarylamine O-acetyltransferase of Salmonella typhimurium. Sequence similarity at the amino acid level suggests a common catalytic mechanism of acetyltransferase for S. typhimurium and higher organisms (PMID 1569093).
  2-Hydroxyamino-6-methyldipyrido(1,2-a-3',2'-d)imidazole + Acetyl-CoA => Coenzyme A + 2-Acetoxyamino-6-methyldipyrido(1,2-a-3',2'-d)imidazole; recombinant; pH 7.5, 37 °C; Km(Acetyl-CoA) 1e-05 M, concentration(Acetyl-CoA) 0 to 0.001 M, concentration(2-Hydroxyamino-6-methyldipyrido(1,2-a-3',2'-d)imidazole) 2e-05 M